Organism: Bacteroidaceae
Source: RegPrecise 3
Regulator type: Transcription factor
Regulation mode: repressor
Genomes: Bacteroides thetaiotaomicron VPI-5482 (6 genes); Bacteroides fragilis NCTC 9343 (4 genes); Bacteroides ovatus ATCC 8483 (6 genes); Bacteroides uniformis ATCC 8492 (4 genes); Bacteroides vulgatus ATCC 8482 (6 genes); Bacteroides stercoris ATCC 43183 (4 genes); Bacteroides eggerthii DSM 20697 (6 genes); Bacteroides dorei DSM 17855 (6 genes); Bacteroides plebeius DSM 17135 (4 genes); Bacteroides cellulosilyticus DSM 14838 (5 genes)
Most common sites: GTTATTGTATTTATTACGAAAAC, TATATTGTAGTGTATATGATAAG, ATAATTGTTTTTTAGACAATAAA, ATATTTGTACATTATACAATATC, CTTACTGTATTGTAAACAAGAAG, GATATCGTTTGAAATACAATAAG

Regulated gene orthologs, most conserved first:
- xylR (Predicted regulator of xylose utilization, NrtR family): 10 of 10 genomes (BT0791, BF2354, BACOVA_02532, BACUNI_00695, BVU_3955, BACSTE_01380, BACEGG_02642, BACDOR_00865, BACPLE_02263, BACCELL_04758)
- xylB (Xylulose kinase (EC 2.7.1.17)): 10 of 10 genomes (BT0792, BF2355, BACOVA_02533, BACUNI_00694, BVU_3954, BACSTE_01381, BACEGG_02643, BACDOR_00866, BACPLE_02264, BACCELL_04759)
- xylA (Xylose isomerase (EC 5.3.1.5)): 9 of 10 genomes (BT0793, BF2356, BACOVA_02534, BACUNI_00693, BVU_3953, BACEGG_02644, BACDOR_00867, BACPLE_02265, BACCELL_04760)
- xylE (D-xylose proton-symporter XylE): 9 of 10 genomes (BT0794, BF2357, BACOVA_02535, BACUNI_00692, BVU_4073, BACEGG_02645, BACDOR_00759, BACPLE_02266, BACCELL_04761)
- tkt (Transketolase (EC 2.2.1.1)): 5 of 10 genomes (BT0347, BACOVA_01706, BACSTE_01846, BACEGG_01528, BACCELL_05612)
- rpi (Ribose 5-phosphate isomerase B (EC 5.3.1.6)): 4 of 10 genomes (BT0346, BACOVA_01705, BACSTE_01845, BACEGG_01527)
- SSF48208 (hypothetical Six-hairpin glycosidase-like): 2 of 10 genomes (BVU_2979, BACDOR_04539)
- GH3_Xyl (Glycoside hydrolase family 3, candidate beta-glycosidase): 2 of 10 genomes (BVU_1162, BACDOR_01992)

Regulog: XylR - Bacteroidaceae
Biological process: Xylose utilization
Effector: Xylose
Regulator family: NrtR
